Pathway: gluconeogenesis
Organism: Escherichia coli O9:H4 (strain HS)

Class: Carbohydrate biosynthesis

Member: Fructose-1,6-bisphosphatase class 1, gene fbp (EcHS_A4485), UniProt A8A7Y7, EC 3.1.3.11
  beta-D-fructose 1,6-bisphosphate + H2O = beta-D-fructose 6-phosphate + phosphate [RHEA:11064]
  Cofactors: Mg(2+)
  Location: Cytoplasm
  Evidence for the pathway: by sequence model
Member: Phosphoenolpyruvate carboxykinase (ATP), gene pckA (EcHS_A3600), UniProt A8A5L1, EC 4.1.1.49
  oxaloacetate + ATP = phosphoenolpyruvate + ADP + CO2 [RHEA:18617]
  Cofactors: Mn(2+)
  Location: Cytoplasm
  Evidence for the pathway: by sequence model
Member: Glucose-6-phosphate isomerase, gene pgi (EcHS_A4264), UniProt A8A7C4, EC 5.3.1.9
  alpha-D-glucose 6-phosphate = beta-D-fructose 6-phosphate [RHEA:11816]
  Location: Cytoplasm
  Function: Catalyzes the reversible isomerization of glucose-6-phosphate to fructose-6-phosphate.
  Evidence for the pathway: by sequence model
Member: Triosephosphate isomerase, gene tpiA (EcHS_A4150), UniProt A8A724, EC 5.3.1.1
  D-glyceraldehyde 3-phosphate = dihydroxyacetone phosphate [RHEA:18585]
  Location: Cytoplasm
  Evidence for the pathway: by sequence model
